# New World clade B arenavirus glycoprotein GP1
KEGG ortholog K25122
Symbol: GP1

## Pathways
  Virion - Lassa virus and SFTS virus (map03273)

## Functional classification
  KEGG Orthology (KO) > Brite Hierarchies > Viral protein families > Viral proteins
  Viral proteins > -ssRNA viruses > Mammarenavirus
  Virus entry [br03220.html] > Viral entry protein - human receptor protein interactions

## References
  Johnson DM et al. Bivalent Junin & Machupo experimental vaccine based on alphavirus RNA replicon vector. Vaccine 38:2949-2959 (2020) doi:10.1016/j.vaccine.2020.02.053
  Radoshitzky SR et al. Transferrin receptor 1 is a cellular receptor for New World haemorrhagic fever arenaviruses. Nature 446:92-6 (2007) doi:10.1038/nature05539
